L-threo-3-Methylaspartate (cpd02273) in ModelSEED biochemistry

formula C5H8NO4, charge -1, mass 146.0; SMILES C[C@H](C(=O)[O-])[C@H]([NH3+])C(=O)[O-]; InChIKey LXRUAYBIUSUULX-HRFVKAFMSA-M

Synonyms: (2S, 3S)-3-methylaspartate; (2S,3S)-2-azaniumyl-3-methylbutanedioate; (2S,3S)-3-methyl-L-aspartate; L-threo-3-methyl-aspartate; beta-methylaspartate

KEGG C03618; MetaCyc L-THREO-3-METHYL-ASPARTATE; ChEBI 58724

Consumed in:
- L-threo-3-Methylaspartate <=> L-Glutamate (rxn00195, EC 5.4.99.1)
- L-threo-3-Methylaspartate <=> NH3 + Mesaconate (rxn02625, EC 4.3.1.2)
- 2-Oxoglutarate + L-threo-3-Methylaspartate <=> L-Glutamate + Methyloxaloacetate (rxn02976)